very long chain fatty acid biosynthesis II

Organism: Homo sapiens
Source: HumanCyc (gene list; steps from MetaCyc)

Steps:
1. stearoyl-CoA + malonyl-CoA + H+ => 3-oxoicosanoyl-CoA + CO2 + coenzyme A (EC 2.3.1.199; RXN-13294)
   enzyme: 3-oxoicosanoyl-CoA synthase, encoded by ELOVL7, ELOVL3; located in endoplasmic reticulum membrane, endoplasmic reticulum
2. 3-oxoicosanoyl-CoA + NADPH + H+ => (3R)-3-hydroxy-arachidoyl-CoA + NADP+ (EC 1.1.1.330; RXN-13298)
   enzyme: 3-oxoicosanoyl-CoA reductase, encoded by HSD17B12; located in endoplasmic reticulum membrane, endoplasmic reticulum
3. (3R)-3-hydroxy-arachidoyl-CoA => trans-arachido-2-enoyl-CoA + H2O (EC 4.2.1.134; RXN-13302)
4. trans-arachido-2-enoyl-CoA + NADPH + H+ => arachidoyl-CoA + NADP+ (EC 1.3.1.93; RXN-13306)
   enzyme: trans-arachido-2-enoyl-CoA reductase, encoded by TECR; located in endoplasmic reticulum membrane, endoplasmic reticulum, cytoplasm
5. arachidoyl-CoA + malonyl-CoA + H+ => 3-oxo-behenoyl-CoA + CO2 + coenzyme A (EC 2.3.1.199; RXN-13295)
   enzyme: 3-oxodocosanoyl-CoA synthase, encoded by ELOVL3; located in endoplasmic reticulum membrane, endoplasmic reticulum
   enzyme: 3-oxodocosanoyl-CoA synthase, encoded by ELOVL1; located in endoplasmic reticulum, membrane
6. 3-oxo-behenoyl-CoA + NADPH + H+ => (3R)-3-hydroxy-behenoyl-CoA + NADP+ (EC 1.1.1.330; RXN-13299)
   enzyme: 3-oxobehenoyl-CoA reductase, encoded by HSD17B12; located in endoplasmic reticulum membrane, endoplasmic reticulum
7. (3R)-3-hydroxy-behenoyl-CoA => trans-docos-2-enoyl-CoA + H2O (EC 4.2.1.134; RXN-13303)
8. trans-docos-2-enoyl-CoA + NADPH + H+ => docosanoyl-CoA + NADP+ (EC 1.3.1.93; RXN-13307)
   enzyme: trans-docos-2-enoyl-CoA reductase, encoded by TECR; located in endoplasmic reticulum membrane, endoplasmic reticulum, cytoplasm
9. docosanoyl-CoA + malonyl-CoA + H+ => 3-oxo-lignoceroyl-CoA + CO2 + coenzyme A (EC 2.3.1.199; RXN-13297)
   enzyme: 3-oxotetracosanoyl-CoA synthase, encoded by ELOVL1; located in endoplasmic reticulum, membrane
10. 3-oxo-lignoceroyl-CoA + NADPH + H+ => (3R)-3-hydroxy-lignoceroyl-CoA + NADP+ (EC 1.1.1.330; RXN-13300)
   enzyme: 3-oxolignoceroyl-CoA reductase, encoded by HSD17B12; located in endoplasmic reticulum membrane, endoplasmic reticulum
11. (3R)-3-hydroxy-lignoceroyl-CoA => trans-lignocer-2-enoyl-CoA + H2O (EC 4.2.1.134; RXN-13304)
12. trans-lignocer-2-enoyl-CoA + NADPH + H+ => lignoceroyl-CoA + NADP+ (EC 1.3.1.93; RXN-13308)
   enzyme: trans-lignocer-2-enoyl-CoA reductase, encoded by TECR; located in endoplasmic reticulum membrane, endoplasmic reticulum, cytoplasm
13. lignoceroyl-CoA + malonyl-CoA + H+ => 3-oxo-cerotoyl-CoA + CO2 + coenzyme A (EC 2.3.1.199; RXN-13296)
   enzyme: 3-oxocerotoyl-CoA synthase, encoded by ELOVL1; located in endoplasmic reticulum, membrane
14. 3-oxo-cerotoyl-CoA + NADPH + H+ => (3R)-3-hydroxy-cerotoyl-CoA + NADP+ (EC 1.1.1.330; RXN-13301)
   enzyme: 3-oxocerotoyl-CoA reductase, encoded by HSD17B12; located in endoplasmic reticulum membrane, endoplasmic reticulum
15. (3R)-3-hydroxy-cerotoyl-CoA => trans-cerot-2-enoyl-CoA + H2O (EC 4.2.1.134; RXN-13305)
16. trans-cerot-2-enoyl-CoA + NADPH + H+ => cerotoyl-CoA + NADP+ (EC 1.3.1.93; RXN-13309)
   enzyme: trans-cerot-2-enoyl-CoA reductase, encoded by TECR; located in endoplasmic reticulum membrane, endoplasmic reticulum, cytoplasm

Genes (9): ELOVL7, ELOVL3, HSD17B12, TECR, ELOVL1, ECHS1, EHHADH, HADHA, HSD17B4

Identifier: PWY-7036
Synonyms: cerotate biosynthesis; hexacosanoate biosynthesis; arachidate biosynthsis; lignoceroate biosynthsis; behenate biosynthesis
Pathway class: Fatty Acid Biosynthesis
Linked pathways: stearoyl-CoA -> stearate biosynthesis; cerotoyl-CoA -> sphingolipid biosynthesis (yeast)
Expected taxonomic range: Eukaryota; Bacteria
References: PMID 16730802, 10907783, 16980694, 11341960, 16564093, 11113186, 16950653, 14581464

Summary (from the reference record of this pathway):
General Background

Fatty acids are carboxylic acids with a long unbranched aliphatic tail. Even though fatty acids derived from natural fats and oils are usually at least 8 carbon atoms long, carboxylic acids as short as butanoate (4 carbon atoms) are considered to be fatty acids.

Fatty acids are often classified into four groups by their lengths:

Short-chain fatty acids (SCFA) are fatty acids with aliphatic tails of fewer than six carbons.

Medium-chain fatty acids (MCFA) are fatty acids with aliphatic tails of 6-12 carbons.

Long-chain fatty acids (LCFA) are fatty acids with aliphatic tails of 13-21 carbons.

Very-long-chain fatty acids (VLCFA) are fatty acids with aliphatic tails of 22 carbons or longer.

Very-long-chain fatty acids are components of eukaryotic cells and are involved in many different physiological functions in different organisms. They are abundant in some tissues, for example as constituents of myelin in the brain or of storage triacylglycerols in plant seeds, and are components of plant cuticular waxes [PMID 14581464] (see cuticular wax biosynthesis), of sphingolipids [PMID 16730802], and of the lipid barrier of the skin. They are also involved in the pathways for protein trafficking and for the synthesis of the glycosylphostphatidylinositol (GPI) lipid anchor [PMID 16980694].

About This Pathway

VLCFAs are synthesized in eukaryotes in the endoplasmic reticulum (ER) by a membrane-bound enzyme complex known as the elongase [PMID 10907783]. This complex catalyzes the sequential additions of C2 moieties from malonyl-CoA to preformed C18 acyl groups derived from the de novo fatty acid biosynthesis pathway. Each elongation cycle is composed of 4 reactions: condensation of a long-chain acyl-CoA and malonyl-CoA to form a 3-oxoacyl-CoA, reduction to a 3-hydroxyacyl-CoA, dehydration to a trans-2-enoyl-CoA, and a final reduction to yield a chain-elongated fatty acyl-CoA [PMID 16950653, 16564093].

While the reactions catalyzed by the elongase are similar to those of de novo fatty acid biosynthesis (see palmitate biosynthesis I (animals and fungi) and palmitate biosynthesis II (bacteria and plants)), there are several differences between the elongase complex and the fatty acid synthase (FAS) complex. In animals and yeast all of the functions of FAS are present in either one (mammals) or two (yeast) large multidomain subunits (see human fatty acid synthase and yeast fatty acid synthase). The elongase, on the other hand, is composed of four enzymes that catalyze independent reactions, similarly to the bacterial/plants FAS systems. In addition, the elongase always utilizes malonyl-CoA as the C2 donor unit, while FAS uses either malonyl-CoA (in yeast and animals) or malonyl-[acp] in bacteria and plants.

The elongase accepts long-chain fatty acids [usually palmitate(C16) or stearate (C18)] made by the cytosolic fatty acid synthase complex, and produces arachidate (C20), behenate (C22), lignocerate (C24), cerotate (26) or even longer acids.

The four enzymes that form the elongase complex are very-long-chain 3-oxoacyl-CoA synthase or condensing enzyme [PMID 11341960], very-long-chain 3-oxoacyl-CoA reductase, very-long-chain 3-hydroxyacyl-CoA dehydratase and very-long-chain enoyl-CoA reductase. While only one enzyme catalyzes each of the last three reactions of the cycle (respectively), the first step (the condensation of the 2 carbons from malonyl-CoA to the nascent acyl-CoA) is catalyzed by several different enzymes, each of which has a different preference for its substrates (for example, in yeast both the ELO2 and ELO3 genes encode condensing enzymes that participate in the elongase complex). These enzymes, which are also the rate-limiting step in the cycle, thus determine the length of the final acyl-CoA produced by the complex they participate in [PMID 11113186].
